The Metastasis-associated in Colon Cancer protein 1 (MACC1) Family (TC 8.A.240)
============================================================

Transporter Classification Database family. Class 8: Accessory Factors Involved in Transport; subclass 8.A: Auxiliary transport proteins. 2 transport systems.

8.A.240.1.1  The Metastasis-associated in Colon Cancer protein 1, MACC1 of 852 aas and several possible (but not established) TMSs (Gao et al. 2024). See family description for details as to how it regulates Cox19 (see TC family 8.A.239).
Example: MACC1 of Homo sapiens
Protein: MACC1 (Q6ZN28) - Metastasis-associated in colon cancer protein 1 - Homo sapiens (Human) - Cytoplasm

8.A.240.1.2  MACC1 protein of 842 aas and several possible TMSs. It is a positive regulator of transcription by RNA polymerase II. See family description for details.
Example: MACC1 protein of Sarcophilus harrisii (Tasmanian devil) (Sarcophilus laniarius)
Protein: MACC1 (G3VXE4) - MET transcriptional regulator MACC1 - Sarcophilus harrisii (Tasmanian devil)